Organism: Escherichia coli
Category: Metabolite Pathway / Metabolic

## Description
Sedoheptulose bisphospate bypass pathway demonstrates a series of reaction that form D-Erythrose 4-phosphate for pentose phosphate pathway and glycerone phosphate for glycolysis and pyruvate dehydrogenase pathway. D-Sedoheptulose 7-phosphate is obtained from pentose phosphate pathway, which later converted to sedoheptulose 1,7-bisphosphate via 6-phosphofructokinase-1. Fructose-bisphosphate aldolase class 2 catalyzes sedoheptulose 1,7-bisphosphate to form D-Erythrose 4-phosphate and pyruvate dehydrogenase.

## Reactions
1. D-Sedoheptulose 7-phosphate + Adenosine triphosphate => Adenosine diphosphate + Sedoheptulose 1,7-bisphosphate + Hydrogen Ion; enzyme: 6-phosphofructokinase-1 (pfkB, pfkA)
2. Sedoheptulose 1,7-bisphosphate => Glycerone phosphate + D-Erythrose 4-phosphate; enzyme: fructose bisphosphate aldolase class II (fbaA)

## Linked pathways
Pentose Phosphate (SMP0121065) via D-Erythrose 4-phosphate, D-Sedoheptulose 7-phosphate; Glycolysis and Pyruvate Dehydrogenase (SMP0000807) via Glycerone phosphate

## Proteins
6-phosphofructokinase II (pfkB, P06999); 6-phosphofructokinase I (pfkA, P0A796); Fructose-bisphosphate aldolase class 2 (fbaA, P0AB71)

## Metabolites
Adenosine diphosphate; Adenosine triphosphate; D-Erythrose 4-phosphate; D-Sedoheptulose 7-phosphate; Glycerone phosphate; Hydrogen Ion; Sedoheptulose 1,7-bisphosphate

## References
PMID 19756045, PMID 6235149, PMID 6310120, PMID 9097039, PMID 2546007, PMID 2649077, PMID 9278503

Pathway: Sedoheptulose Bisphosphate Bypass (SMP0002110, PW002098)